One subsystem of Chang2011_MetabolicNetworkReconstruction_ChlamydomonasReinhardtii (BioModels MODEL1106200000), a genome-scale metabolic model of Chlamydomonas reinhardtii: 1 reaction and 2 genes.

reaction | equation | compartment | EC | gene rule | PMID
L-tryptophan:oxygen 2,3-oxidoreductase (decyclizing) | O2 + L-Tryptophan => L-Formylkynurenine | cytosol | - | CRv4_Au5.s17.g7248.t1 or CRv4_Au5.s17.g7318.t1 | -

Genes: CRv4_Au5.s17.g7248.t1, CRv4_Au5.s17.g7318.t1

Subsystem: Tryptophan metabolism